microRNA: hsa-miR-4648
Species: Mus musculus
Database: miRTarBase
Content: experimentally tested microRNA to target interactions; genes are those of the organism named

Weak evidence from HITS-CLIP聽, PMID 24038734 (1):
- Slc35e2 (solute carrier family 35, member E2)
